SynGO synapse annotation of Adora1
Organism: Rattus norvegicus
Type: Gene Ontology causal activity model
Rationale: Activation of the G-protein coupled adenosine A1 receptor by adenosine causes an inhibition of neurotransmitter release by modulating presynaptic calcium currents. Principal cells in the MNTB in acute brainstem slices were analyzed by whole cell patch clamp electrophysiology and presynaptic action potentials were evoked by fiber stimulation. Bath application of adenosine caused an attenuation of EPSCs and the effect could be rescued by the application of the adenosine A1 receptor antagonist CPT (Fig.1) indicating that activation of A1 receptors results in an inhibition of neurotransmitter release. Whole-cell voltage-clamp recordings from presynaptic calyx of Held terminals in response to a strong depolarization pulse revealed that bath application of adenosine resulted in an inhibition of presynaptic calcium currents (Fig.4), indicating a clear presynaptic effect for A1 receptors in the calyx of Held synapse.. Experimental description: At the calyx of Held synapse in brainstem slices of 5- to 7-day-old (P5-7) rats
Gene products: Adora1

Annotated activities:
1. activity of Adora1 [patch-clamp recording, pharmacological assay: PMID 12963795]
   part of: regulation of presynaptic cytosolic calcium ion concentration (occurs in calyx of Held) [PMID 12963795]